Protein: PABIR1 (PP2A Aalpha (PPP2R1A) and B55A (PPP2R2A) interacting phosphatase regulator 1)
Species: Homo sapiens
Database: PhosphoSitePlus regulatory sites
Protein type: Unknown function
UniProt: Q96E09

Modified sites with a known effect (1):
- S37 phosphorylation: GGLRRSNsAPLIHGL | function: protein stabilization; molecular association, regulation; ubiquitination; intracellular localization; activity, inhibited; phosphorylation | process: cell cycle regulation; carcinogenesis, induced; signaling pathway regulation | protein binding: 14-3-3 beta (induced); PPP2CA (disrupted) | note: induces WEE1 dephosphorylation and stabilization by inhibiting its ubiquitination, regulates the ATR-CHK1-WEE1 pathway; regulates SGK1 phosphorylation | PMID 33108758; 37343701
